Serpinin formation, its signaling pathway, and PN-1-dependent biogenesis of secretory granules in (neuro)endocrine cells
Serpinin: A Novel Chromogranin A-Derived, Secreted Peptide Up-Regulates Protease Nexin-1 Expression and Granule Biogenesis in Endocrine Cells. Hisatsugu Koshimizu, et al. Mol Endocrinol. 2011 May;25(5):732-744. PMC3082324, F7

Schematic of serpinin formation, its signaling pathway, and PN-1-dependent biogenesis of secretory granules in (neuro)endocrine cells. CgA is proteolytically cleaved to form serpinin, which is secreted in an activity-dependent manner. Secreted serpinin binds to a cognate receptor and induces cAMP elevation followed by PKA activation. Then, Sp1, a transcriptional factor translocates into the nucleus to up-regulate PN-1 transcription. The increase in PN-1 protein stabilizes the secretory granule proteins at the Golgi apparatus to increase their levels, which then promotes biogenesis of DCG. DCG, Dense-core granule; GP, granule protein; RER, rough endoplasmic reticulum.

Possible Homo sapiens genes, matched automatically to the figure's text: CGA, 107966124, SP1
Possible Mus musculus genes, matched automatically to the figure's text: Cga, gp, 107966128, Sp1
